tetrandrine
Homo sapiens, Comparative Toxicogenomics Database, MeSH C009438

Tetrandrine results in decreased expression of protein:
- ATG5, ATG7, BECN1, RPTOR, SQSTM1, ULK1 (PMID 25266202)
- CDH1, CDH2, GRB2, MMP9, SNAI1, SOS1 (PMID 30549224)
- BCL2L1, BID, ENDOG (PMID 26822499)
- BCL2 (PMID 26302866)
- CCND1 (PMID 30123091)
- ERBB2 (PMID 31934280)
- MTOR (PMID 31255635)

Tetrandrine results in increased expression of protein:
- AIFM1, ATG12, ATG5, BAK1, BAX, BECN1, DDIT3, HSPA5, SFN (PMID 26822499)
- BCL2, CASP8, CCNA2, CCNB1, LMNA, MCL1 (PMID 31255635)
- CASP3 (PMID 26302866)
- CDKN1B (PMID 30123091)
- ICAM1 (PMID 31934280)

Tetrandrine results in increased phosphorylation of protein:
- AKT1, RELA (PMID 31255635)
- MAPK1, MAPK3 (PMID 31934280)
- ULK1 (PMID 26822499)

Tetrandrine results in increased cleavage of protein:
- CASP3, CASP8, CASP9 (PMID 25266202)
- CASP12, PARP1 (PMID 26822499)

Tetrandrine results in decreased phosphorylation of protein:
- AKT1, EGFR, JUN (PMID 30549224)

Tetrandrine results in decreased expression of mRNA:
- BCL2, BIRC5 (PMID 18495333)
- COL1A1 (PMID 27235791)

Tetrandrine results in decreased expression of protein modified form:
- GSK3B, MTOR, RPS6 (PMID 25266202)

Tetrandrine affects the expression of protein:
- CCND1, CDKN1A (PMID 30123091)

Tetrandrine results in increased expression of:
- CDKN1A (PMID 19840446)
- MAP1LC3B (PMID 26822499)

Tetrandrine results in decreased expression of:
- ABCB1 (PMID 19840446)

Tetrandrine binds to promoter:
- BIRC5 (PMID 17968851)

Tetrandrine affects the phosphorylation of protein:
- PRKAA1 (PMID 30123091)

Interactions in context:
- BCL2 protein affects the susceptibility to tetrandrine (PMID 18495333)
- CYP3A5 protein promotes the reaction [tetrandrine results in decreased expression of BCL2 protein] (PMID 26302866)
- [sodium arsenite co-treated with tetrandrine] results in increased expression of BECN1 protein (PMID 30123091)
- 3-methyladenine inhibits the reaction [tetrandrine results in increased cleavage of CASP3 protein] (PMID 25266202)
- 3-methyladenine promotes the reaction [tetrandrine results in increased cleavage of CASP3 protein] (PMID 26822499)
- bafilomycin A1 inhibits the reaction [tetrandrine results in increased cleavage of CASP3 protein] (PMID 25266202)
- CYP3A5 protein promotes the reaction [tetrandrine results in increased expression of CASP3 protein] (PMID 26302866)
- tetrandrine results in increased cleavage of and results in increased activity of CASP3 protein (PMID 26822499)
- tetrandrine results in increased cleavage of and results in increased activity of CASP8 protein (PMID 26822499)
- tetrandrine results in increased cleavage of and results in increased activity of CASP9 protein (PMID 26822499)
- [sodium arsenite co-treated with tetrandrine] affects the expression of CCND1 protein (PMID 30123091)
- [sodium arsenite co-treated with tetrandrine] results in decreased expression of CCND1 protein (PMID 30123091)
- [sodium arsenite co-treated with tetrandrine] affects the expression of CDKN1A protein (PMID 30123091)
- [sodium arsenite co-treated with tetrandrine] results in increased expression of CDKN1B protein (PMID 30123091)
- CYP3A4 protein results in increased glutathionylation of tetrandrine (PMID 21992520)
- CYP3A5 protein promotes the reaction [tetrandrine results in decreased abundance of Glutathione] (PMID 26302866)
- CYP3A5 protein promotes the reaction [tetrandrine results in increased abundance of Reactive Oxygen Species] (PMID 26302866)
- CYP3A5 protein results in increased glutathionylation of tetrandrine (PMID 21992520)
- CYP3A5 protein results in increased susceptibility to tetrandrine (PMID 26302866)
- [arsenite co-treated with tetrandrine] results in decreased expression of ERBB2 protein (PMID 31934280)
- [sodium arsenite co-treated with tetrandrine] affects the expression of and affects the phosphorylation of FOXO3 protein (PMID 30123091)
- [sodium arsenite co-treated with tetrandrine] results in increased expression of FOXO3 protein (PMID 30123091)
- tetrandrine affects the expression of and affects the phosphorylation of FOXO3 protein (PMID 30123091)
- 2-(2-amino-3-methoxyphenyl)-4H-1-benzopyran-4-one affects the reaction [[arsenite co-treated with tetrandrine] affects the expression of ICAM1 protein] (PMID 31934280)
- 2-(2-amino-3-methoxyphenyl)-4H-1-benzopyran-4-one inhibits the reaction [tetrandrine results in increased expression of ICAM1 protein] (PMID 31934280)
- [arsenite co-treated with tetrandrine] affects the expression of ICAM1 protein (PMID 31934280)
- [arsenite co-treated with tetrandrine] results in increased expression of ICAM1 protein (PMID 31934280)
- [arsenite co-treated with tetrandrine] results in increased phosphorylation of MAPK1 protein (PMID 31934280)
- arsenite promotes the reaction [tetrandrine results in increased phosphorylation of MAPK1 protein] (PMID 31934280)
- tetrandrine promotes the reaction [arsenite results in increased phosphorylation of MAPK1 protein] (PMID 31934280)
- [arsenite co-treated with tetrandrine] results in increased phosphorylation of MAPK3 protein (PMID 31934280)
- arsenite promotes the reaction [tetrandrine results in increased phosphorylation of MAPK3 protein] (PMID 31934280)
- tetrandrine promotes the reaction [arsenite results in increased phosphorylation of MAPK3 protein] (PMID 31934280)
- tetrandrine results in decreased expression of and results in decreased activity of MMP2 protein (PMID 30549224)
- [sodium arsenite co-treated with tetrandrine] affects the expression of and affects the phosphorylation of MTOR protein (PMID 30123091)
- tetrandrine affects the expression of and affects the phosphorylation of MTOR protein (PMID 30123091)
- tetrandrine results in decreased expression of and results in decreased phosphorylation of MTOR protein (PMID 26822499)
- [sodium arsenite co-treated with tetrandrine] affects the phosphorylation of PRKAA1 protein (PMID 30123091)
- tetrandrine results in decreased expression of and results in decreased activity of RELA protein (PMID 30549224)

Effects on cell and tissue processes:
- tetrandrine results in decreased activation of protein kinase B activity, in Mouth Mucosa, Cell Line, Tumor (PMID 25266202)
- tetrandrine results in increased apoptotic chromosome condensation, in Mouth Mucosa, Cell Line, Tumor (PMID 25266202)
- tetrandrine results in increased apoptotic DNA fragmentation, in Mouth, Cell Line, Tumor (PMID 26822499)
- Acetylcysteine inhibits the reaction [tetrandrine results in increased apoptotic process], in Mouth, Cell Line, Tumor (PMID 26822499)
- tetrandrine analog results in increased apoptotic process, in HeLa Cells (PMID 29476729)
- tetrandrine results in increased apoptotic process, in Mouth, Cell Line, Tumor (PMID 26822499)
- tetrandrine results in increased apoptotic process, in Jurkat Cells (PMID 31255635)
- Acetylcysteine inhibits the reaction [tetrandrine results in increased autophagy], in Mouth, Cell Line, Tumor (PMID 26822499)
- tetrandrine results in increased autophagy, in Mouth, Cell Line, Tumor (PMID 26822499)
- tetrandrine analog results in increased cell death, in Retinal Pigment Epithelium, Cell Line (PMID 29476729)
- sodium arsenite promotes the reaction [tetrandrine results in decreased cell growth], in Breast, Cell Line, Tumor (PMID 30123091)
- tetrandrine promotes the reaction [sodium arsenite results in decreased cell growth], in Breast, Cell Line, Tumor (PMID 30123091)
- tetrandrine results in decreased cell growth, in Breast, Cell Line, Tumor (PMID 30123091)
- Wortmannin inhibits the reaction [sodium arsenite promotes the reaction [tetrandrine results in decreased cell growth]], in Breast, Cell Line, Tumor (PMID 30123091)
- Wortmannin inhibits the reaction [tetrandrine promotes the reaction [sodium arsenite results in decreased cell growth]], in Breast, Cell Line, Tumor (PMID 30123091)
- tetrandrine analog results in decreased cell population proliferation, in HeLa Cells (PMID 29476729)
- tetrandrine analog results in decreased cell population proliferation, in Prostate, Cell Line, Tumor (PMID 29476729)
- [arsenite co-treated with tetrandrine] results in decreased cellular metabolic process, in Blood Cells (PMID 31934280)
- tetrandrine results in decreased cellular metabolic process, in Blood Cells (PMID 31934280)
- [tetrandrine results in increased negative regulation of mitotic cell cycle] which results in decreased G0 to G1 transition, in Jurkat Cells (PMID 31255635)
- tetrandrine results in increased glutathione metabolic process, in Lung, Fibroblasts, Cell Line (PMID 26302866)
- [tetrandrine results in increased glutathione metabolic process] which results in decreased abundance of Glutathione, in Lung, Fibroblasts, Cell Line (PMID 26302866)
- [tetrandrine results in increased negative regulation of mitotic cell cycle] which results in increased mitotic S phase, in Jurkat Cells (PMID 31255635)
- [sodium arsenite co-treated with tetrandrine] results in increased necrotic cell death, in Breast, Cell Line, Tumor (PMID 30123091)
- sodium arsenite promotes the reaction [tetrandrine results in increased negative regulation of mitotic cell cycle], in Breast, Cell Line, Tumor (PMID 30123091)
- tetrandrine promotes the reaction [sodium arsenite results in increased negative regulation of mitotic cell cycle], in Breast, Cell Line, Tumor (PMID 30123091)
- tetrandrine results in increased negative regulation of mitotic cell cycle, in Breast, Cell Line, Tumor (PMID 30123091)
- tetrandrine results in increased negative regulation of mitotic cell cycle, in Jurkat Cells (PMID 31255635)
- tetrandrine results in increased positive regulation of apoptotic DNA fragmentation, in Mouth Mucosa, Cell Line, Tumor (PMID 25266202)
- CYP3A5 protein promotes the reaction [tetrandrine results in increased positive regulation of apoptotic process], in Lung, Fibroblasts, Cell Line (PMID 26302866)
- tetrandrine results in increased positive regulation of apoptotic process, in Lung, Fibroblasts, Cell Line (PMID 26302866)
- bafilomycin A1 inhibits the reaction [tetrandrine results in increased positive regulation of autophagy], in Mouth Mucosa, Cell Line, Tumor (PMID 25266202)
- tetrandrine results in increased positive regulation of autophagy, in Mouth Mucosa, Cell Line, Tumor (PMID 25266202)
- tetrandrine results in decreased positive regulation of cell population proliferation, in Mouth Mucosa, Cell Line, Tumor (PMID 25266202)
- CYP3A5 protein promotes the reaction [tetrandrine results in increased positive regulation of reactive oxygen species biosynthetic process], in Lung, Fibroblasts, Cell Line (PMID 26302866)
- tetrandrine results in increased positive regulation of reactive oxygen species biosynthetic process, in Lung, Fibroblasts, Cell Line (PMID 26302866)
- tetrandrine results in increased reactive oxygen species biosynthetic process, in Mouth, Cell Line, Tumor (PMID 26822499)
- tetrandrine affects regulation of mitochondrial membrane potential, in Mouth, Cell Line, Tumor (PMID 26822499)
- tetrandrine results in decreased wound healing, spreading of cells, in Brain, Astrocytes, Cell Line, Tumor (PMID 30549224)
